MNXR99694: Leb glycolipid exchange

Reaction: Leb glycolipid (MNXM1104477) [side 1] = Leb glycolipid (MNXM1104477) [side 2]
Mass and charge balanced. Transport between compartments.
Compounds:
- Leb glycolipid (MNXM1104477; biggM:fucfucgalacglcgalgluside_hs), C57H99N2O31*, charge 0, SMILES [*]C(=O)N[C@@H](CO[C@@H]1O[C@H](CO)[C@@H](O[C@@H]2O[C@H](CO)[C@H](O)[C@H](O[C@@H]3O[C@H](CO)[C@@H](O[C@@H]4O[C@@H](C)[C@@H](O)[C@@H](O)[C@@H]4O)[C@H](O[C@@H]4O[C@H](CO)[C@H](O)[C@H](O)[C@H]4O[C@@H]4O[C@@H](C)[C@@H](O)[C@@H](O)[C@@H]4O)[C@H]3NC(C)=O)[C@H]2O)[C@H](O)[C@H]1O)[C@H](O)/C=C/CCCCCCCCCCCCC

The same reaction in each source database:
- BiGG EX_fucfucgalacglcgalgluside_hs_e (Leb glycolipid exchange): Leb glycolipid [model boundary] = Leb glycolipid [extracellular]
- BiGG FUCFUCGALACGLCGALGLUSIDEte (Blood group intracellular transport): Leb glycolipid [cytosol] = Leb glycolipid [extracellular]
- BiGG FUCFUCGALACGLCGALGLUSIDEtg (Blood group intracellular transport): Leb glycolipid [cytosol] = Leb glycolipid [Golgi]
